Relations of Homo sapiens PIAS4 in PhosphoSitePlus, through Pathway Commons

PIAS4 has its phosphorylation controlled by PRKCZ [PMID 27162139].